Polyprenol reductase (gene SRD5A3, UniProt Q9H8P0, HMDBP09188, locus 4q12); also called 3-oxo-5-alpha-steroid 4-dehydrogenase 3, S5AR 3, SR type 3, Steroid 5-alpha-reductase 2-like, Steroid 5-alpha-reductase 3

Organism: Homo sapiens
Type: enzyme
EC: 1.3.1.94, 1.3.1.22
Location: Endoplasmic reticulum membrane; Multi-pass membrane protein (Probable)
General function: Involved in oxidoreductase activity, acting on the CH-CH group of donors
Specific function: Plays a key role in early steps of protein N-linked glycosylation by being required for the conversion of polyprenol into dolichol. Dolichols are required for the synthesis of dolichol-linked monosaccharides and the oligosaccharide precursor used for N-glycosylation. Acts as a polyprenol reductase that promotes the reduction of the alpha-isoprene unit of polyprenols into dolichols in a NADP-dependent mechanism. Also able to convert testosterone (T) into 5-alpha-dihydrotestosterone (DHT).
Domains: Steroid_dh (PF02544)

Reactions
Ditrans,polycis-dolichol + NADP = ditrans,polycis-polyprenol + NADPH (experimental data)
A 3-oxo-5-alpha-steroid + NADP = a 3-oxo-Delta(4)-steroid + NADPH (experimental data)
Androstanedione + Acceptor = Androstenedione + Reduced acceptor (experimental data; R01834)
Dihydrotestosterone + Acceptor = Testosterone + Reduced acceptor (experimental data; R02497)

Pathways
protein glycosylation; Steroid hormone biosynthesis (map00140)

Associated metabolites
Testosterone; NADP; NADPH; Androstanedione; Androstenedione; Dihydrotestosterone

Gene Ontology
Biological process: polyprenol catabolic process; androgen biosynthetic process; protein glycosylation; dolichol-linked oligosaccharide biosynthetic process; dolichol metabolic process
Cellular component: integral to membrane; endoplasmic reticulum membrane
Component: cytoplasm; intracellular part; cell part; membrane part; intrinsic to membrane; integral to membrane
Function: catalytic activity; oxidoreductase activity; oxidoreductase activity, acting on the ch-ch group of donors
Molecular function: cholestenone 5-alpha-reductase activity; 3-oxo-5-alpha-steroid 4-dehydrogenase activity; oxidoreductase activity, acting on the CH-CH group of donors, NAD or NADP as acceptor
Process: metabolic process; lipid metabolic process; primary metabolic process

References
PMID 14702039, PMID 15815621, PMID 15489334, PMID 17986282, PMID 20637498